MNXR102401: Phosphatidylcholine flippase

Reaction: H(+) (MNXM1) [side 1] + ADP (MNXM40333) [side 1] + phosphatidylcholine(1+) (MNXM726687) [side 1] + phosphate (MNXM9) [side 1] = ATP (MNXM3) [side 1] + phosphatidylcholine(1+) (MNXM726687) [side 2] + H2O (WATER) [side 1]
Mass and charge balanced. Transport between compartments.

The same reaction in each source database:
- BiGG PCFLOPm (Phosphatidylcholine flippase): ADP C10H12N5O10P2 [cytosol] + H+ [cytosol] + Phosphate [cytosol] + Phosphatidylcholine (homo sapiens) [cytosol] = ATP C10H12N5O13P3 [cytosol] + H2O H2O [cytosol] + Phosphatidylcholine (homo sapiens) [mitochondrion]
